Mycocyclosin (cpd31160) in ModelSEED biochemistry

formula C18H16N2O4, charge 0, mass 324.111; SMILES O=C1N[C@H]2Cc3ccc(O)c(c3)-c3cc(ccc3O)C[C@@H]1NC2=O; InChIKey PYDUENRHWXNYLP-KBPBESRZSA-N

Synonyms: (1S,14S)-6,9-dihydroxy-15,17-diazatetracyclo[12.2.2.1(3,7).1(8,12)]icosa-3(20),4,6,8(19),9,11-hexaene-16,18-dione; mycoclysin

KEGG C20517; MetaCyc CPD-15213; ChEBI 71596

Formed in:
- NADPH + O2 + H+ + Cyclo(L-tyrosyl-L-tyrosyl) => 2 H2O + NADP + Mycocyclosin (rxn40155, EC 1.14.21.9)
- O2 + 2 H+ + 2 Reduced-ferredoxins + Cyclo(L-tyrosyl-L-tyrosyl) <=> 2 H2O + 2 Oxidized-ferredoxins + Mycocyclosin (rxn42808, EC 1.14.19.70)
- O2 + 2 H+ + Cyclo(L-tyrosyl-L-tyrosyl) + 2 reduced [2Fe-2S]-[ferredoxin] <=> 2 H2O + Mycocyclosin + 2 oxidized [2Fe-2S]-[ferredoxin] (rxn50404)